MicL regulon
Escherichia coli K-12 MG1655, RegulonDB 14.5

Encoded by: micL
Also called: SlrA; MicL-S; RyeF
Regulator type: small RNA
Targets: 1 genes (0 activated, 1 repressed, 0 both)
Sequences: binding site in capitals, flanks in lower case

Regulated transcription units and genes:
- lpp: lpp, murein lipoprotein
    repressor, site agctactaaaCTGGTACTGGGCgcggtaatcc at 20.5 from the first gene; strong evidence (inferred from expression pattern; site mutation). PMID 25030700
